Methoxychlor
Ursus maritimus, Comparative Toxicogenomics Database, MeSH D008731

Methoxychlor results in increased activity of protein:
- NR1I2 (PMID 25680588)
